Type: chemical
Organism: Homo sapiens

Targets:
1. [this chemical] down-regulates the activity of ACE by chemical inhibition. PMID 7527095

Regulator: enalaprilat (anhydrous)
Identifier: CHEBI:4786